KdpE regulon
Escherichia coli K-12 MG1655, RegulonDB 14.5

KdpE is a transcriptional regulator involved in the regulation of genes involved in a high-affinity potassium (K+) uptake system . The genes of this system and their regulators are widely distributed among the gram-negative and gram-positive bacteria and archaea . KdpE activates expression of the kdpFABC operon encoding the P-type ATPase KdpFABC, a high-affinity potassium transport system. KdpE belongs to the two-component system KdpD/KdpE . The operon containing both genes, kdpE, encoding the response regulator, and kdpD, encoding the sensor kinase, is located next to and in the same direction as an operon (kdpFABC) regulated by KdpE . It has been suggested that sometimes the genes of the two operons are transcribed in only one transcript .

Encoded by: kdpE
Also called: KdpE response regulator; KdpE transcriptional dual regulator; KdpE
Active forms: KdpE-Pasp
Effectors bound in the interactions listed: Pasp
Regulator type: transcription factor
Targets: 9 genes (6 activated, 3 repressed, 0 both)
Site symmetry: inverted-repeat
Sequences: binding site in capitals, flanks in lower case

Regulated transcription units and genes:
- rmf: rmf, ribosome modulation factor
    repressor when bound to Pasp; strong evidence (binding of purified proteins; quantitative reverse transcription polymerase chain reaction evidence). PMID 36902154
- rsd: rsd, regulator of sigma D
    repressor when bound to Pasp; strong evidence (binding of purified proteins; quantitative reverse transcription polymerase chain reaction evidence). PMID 36902154
- uxaCA: uxaC, D-glucoronate/D-galacturonate isomerase; uxaA, D-altronate dehydratase
    activator when bound to Pasp, site cttcggactcTGGAAATTGGTGTGAtaactttgtc at -67.0 from the first gene; weak evidence (chip-exo evidence used in manual assertion; high-throughput rna-seq evidence). PMID 33172971
- adeP: adeP, adenine:H+ symporter
    repressor when bound to Pasp, site agccgatttgCGCAACGCAATCGttgccgtata at -113.0 from the first gene; weak evidence (chip-exo evidence used in manual assertion; high-throughput rna-seq evidence). PMID 33172971
- kdpFABC (promoter kdpFp, sigma70): kdpF, K+ transporting P-type ATPase subunit KdpF; kdpA, K+ transporting P-type ATPase subunit KdpA; kdpB, K+ transporting P-type ATPase subunit KdpB; kdpC, K+ transporting P-type ATPase subunit KdpC
    activator when bound to Pasp, site ttttgccattTTTATACTTTTTTTACAccccgcccgc at -63.0 from the transcription start; confirmed evidence (binding of purified proteins; a person inferred or reviewed a computer inference of sequence function based on similarity to a consensus sequence.; site mutation; high-throughput genomic selex-chip evidence; chip-exo evidence used in manual assertion; gene expression analysis; high-throughput rna-seq evidence; high-throughput dna affinity purification (dap) sequencing). PMID 1630316, 22291906, 29529243, 33172971, 34824476
